Curated chemical-gene interactions, Comparative Toxicogenomics Database
Organism: Mus musculus

The compound results in decreased activity of protein:
- Lipe (PMID 23362264)

Interactions in context:
- the compound inhibits the reaction [Bucladesine results in increased activity of and results in increased phosphorylation of LIPE protein] (PMID 23362264)
- NR1H2 protein affects the reaction [the compound inhibits the reaction [Bucladesine results in increased phosphorylation of LIPE protein]] (PMID 23362264)
- NR1H3 protein affects the reaction [the compound inhibits the reaction [Bucladesine results in increased phosphorylation of LIPE protein]] (PMID 23362264)
- NR1H2 protein affects the reaction [the compound inhibits the reaction [Bucladesine results in increased expression of and results in increased phosphorylation of STAR protein]] (PMID 23362264)
- NR1H3 protein affects the reaction [the compound inhibits the reaction [Bucladesine results in increased expression of and results in increased phosphorylation of STAR protein]] (PMID 23362264)
- the compound inhibits the reaction [Bucladesine results in increased expression of and results in increased phosphorylation of STAR protein] (PMID 23362264)

Effects on cell and tissue processes:
- the compound inhibits the reaction [Isoproterenol results in increased lipid catabolic process], in 3T3-L1 Cells (PMID 25543134)
- the compound inhibits the reaction [mono-(2-ethylhexyl)phthalate promotes the reaction [Isoproterenol results in increased lipid catabolic process]], in 3T3-L1 Cells (PMID 25543134)
- the compound inhibits the reaction [mono-(2-ethylhexyl)phthalate results in increased lipid catabolic process], in 3T3-L1 Cells (PMID 25543134)
- the compound results in increased lipid catabolic process, in 3T3-L1 Cells (PMID 25543134)

Compound: CAY 10499 (MeSH C534918)
